Kinetic measurements of one enzymatic reaction
Oryctolagus cuniculus: phosphorylase (EC 2.4.1.1).
  - forward direction; pH 6.8, 30 °C; concentration(Glucose 1-phosphate) 0.0016 to 0.04 M, Vmax 0.0005833 M s^-1 g^-1, Km(Glucose 1-phosphate) 0.008 M, concentration(unknown compound) 0.01 mg/ml
  - forward direction; pH 6.8, 30 °C; Km(Maltopentaose) 0.035 M, concentration(unknown compound) 0.01 mg/ml, Vmax 0.001435 M s^-1 g^-1, concentration(Maltopentaose) 0.007 to 0.175 M
  - reverse direction; pH 6.8, 30 °C; concentration(unknown compound) 0.005 mg/ml, Vmax 0.0004717 M s^-1 g^-1, concentration(Phosphate) 0.00108 to 0.027 M, Km(Phosphate) 0.0054 M
  - reverse direction; pH 6.8, 30 °C; concentration(Maltohexaose) 0.00306 to 0.0765 M, concentration(unknown compound) 0.005 mg/ml, Vmax 0.0005733 M s^-1 g^-1, Km(Maltohexaose) 0.0153 M
  - forward direction; rate law Noncompetitive inhibition; pH 6.8, 30 °C; concentration(unknown compound) 3.9e-08 M, concentration(Glucose 1-phosphate) 0.00333 to 0.04 M, concentration(Maltopentaose) 0.0335 M, concentration(4-Deoxymaltohexaose) 0 to 0.000125 M, Ki(4-Deoxymaltohexaose) 0.0064 M
  - forward direction; rate law Competitive inhibition; pH 6.8, 30 °C; concentration(4-Deoxymaltohexaose) 0 to 0.000125 M, concentration(Glucose 1-phosphate) 0.0726 M, concentration(unknown compound) 1.03e-07 M, Ki(4-Deoxymaltohexaose) 0.0021 M, concentration(Maltopentaose) 0.005 to 0.08 M
Solanum tuberosum: phosphorylase (EC 2.4.1.1).
  - forward direction; pH 6.3, 30 °C; Vmax 0.0005017 M s^-1 g^-1, concentration(Glucose 1-phosphate) 0.00032 to 0.008 M, concentration(unknown compound) 0.0125 mg/ml, Km(Glucose 1-phosphate) 0.0016 M
  - forward direction; pH 6.3, 30 °C; concentration(Maltopentaose) 6.6e-05 to 0.00165 M, concentration(unknown compound) 0.0125 mg/ml, Km(Maltopentaose) 0.00033 M, Vmax 0.000345 M s^-1 g^-1
  - forward direction; rate law Noncompetitive inhibition; pH 6.3, 30 °C; concentration(unknown compound) 1.45e-07 M, concentration(Glucose 1-phosphate) 0.0005 to 0.008 M, concentration(4-Deoxymaltopentaose) 0 to 0.00605 M, concentration(Maltopentaose) 0.0009 M, Ki(4-Deoxymaltopentaose) 0.0001 M
  - forward direction; rate law Competitive inhibition; pH 6.3, 30 °C; concentration(unknown compound) 1.45e-07 M, Ki(4-Deoxymaltopentaose) 4e-05 M, concentration(Glucose 1-phosphate) 0.01 M, concentration(Maltopentaose) 0.0001 to 0.002 M, concentration(4-Deoxymaltopentaose) 0 to 0.00685 M

Reaction: Maltopentaose + Glucose 1-phosphate <-> Phosphate + Maltohexaose (SABIO-RK)